Pathway figure: Subcellular distribution of FoxO1 driven by nutritive stimuli in white/beige adipocytes
Paper: Adipose Tissue and FoxO1: Bridging Physiology and Mechanisms. Laura Ioannilli, et al. Cells. 2020 Apr;9(4):849. PMC7226803, Figure 3
Text mining of the figure suggests these Homo sapiens genes: IGF1, INS, INSR

Caption: Subcellular distribution of FoxO1 driven by nutritive stimuli in white/beige adipocytes. Upon fed state, phosphorylated FoxO1 (p-FoxO1) localizes in the nucleus, cytoplasm, and mitochondria. The insulin signal activates the AKT pathway phosphorylating FoxO1. The phosphate group is an anchor for binding to 14–3–3 proteins in the cytoplasm. In the nucleus, p-FoxO1 is inactive, binds 14–3–3, and shuttles to the cytoplasm. In mitochondria, FoxO1 binds mtDNA mitigating the mtDNA-encoded gene expression. Upon fasted state, FoxO1 is dephosphorylated by PP2A in the cytoplasm, migrating to the nucleus to induce lipid catabolism (ATGL, LIPA) and antistress response genes (SOD2, UCP1). The fasted state induces proline oxidase/dehydrogenase (POX/PRODH) that produces mitochondrial ROS that activates PTPMT1. The dephosphorylation permits mitochondrial FoxO1 exclusion and increased mtDNA-encoded genes expression. Then, FoxO1 could be degraded or recruited to the cytoplasm/nucleus.
